Organism: Homo sapiens

Regulation collected from pathway and interaction resources:
1. Signalling regulators without a cited paper, each acts on [this gene product]: HLA-A, HLA-B, HLA-C, HLA-E, HLA-F, HLA-G [CellChatDB]

Intercellular roles and location: cell surface, plasma membrane, plasma membrane transmembrane, receptor, transmembrane, transmembrane predicted

Target: CD8B2
Identifier: A6NJW9
Protein name: T-cell surface glycoprotein CD8 beta-2 chain